Working model of this study
Downregulation of microRNA-15b-5p Targeting the Akt3-Mediated GSK-3β/β-Catenin Signaling Pathway Inhibits Cell Apoptosis in Parkinson's Disease. Jianzhong Zhu, et al. Biomed Res Int. 2021;2021:8814862. PMC7806375, F7

Text mining of the figure suggests these Homo sapiens genes: AKT3, GSK3B, CTNNB1
